Reactions and enzymes of one metabolic pathway
1. S-adenosyl-L-methionine + prostreptovaricin = S-adenosyl-L-homocysteine + 3-methylprostreptovaricin + H+
   enzyme:  (EC 2.1.1)
   note: natural substrates
   ids: MetaCyc RXN-20259
2. 3-methylprostreptovaricin + oxidized electron carrier = 7,8-didehydro-3-methylprostreptovaricin + reduced two electron carrier
   enzyme: no enzyme assigned
   note: natural substrates, generic
   ids: MetaCyc RXN-20264
3. 7-(3-amino-2,5-dihydroxyphenyl)-7-hydroxy-2,6-dimethyl-3,5-dioxoheptanoyl-[streptovaricin PKS] + oxidized electron carrier = 7-(5-amino-3,6-dioxocyclohexa-1,4-dien-1-yl)-7-hydroxy-2,6-dimethyl-3,5-dioxoheptanoyl-[streptovaricin PKS] + reduced two electron carrier
   enzyme: no enzyme assigned
   note: natural substrates, generic
   ids: MetaCyc RXN-20271
4. streptovaricin C + dioxygen + reduced ferredoxin [iron-sulfur] cluster + H+ = streptovaricin G + H2O + oxidized ferredoxin [iron-sulfur] cluster
   enzyme:  (EC 1.14.15.M14)
   note: natural substrates, generic, protein
   ids: MetaCyc RXN-20266
5. tetraketide-[streptovaricin PKS] + dioxygen + NADPH + H+ = 7-(3-amino-2,5-dihydroxyphenyl)-7-hydroxy-2,6-dimethyl-3,5-dioxoheptanoyl-[streptovaricin PKS] + H2O + NADP+
   enzyme:  (EC 1.14.13.M73)
   note: natural substrates
   ids: MetaCyc RXN-20270
6. 3-amino-5-hydroxybenzoate + ATP + holo acp domain within a [polyketide synthase] = 3-amino-5-hydroxybenzoyl-[streptovaricin PKS] + AMP + diphosphate
   enzyme: 3-amino-5-hydroxybenzoate-[acyl-carrier protein] ligase (EC 6.2.1.74)
   note: natural substrates, generic, polymer, protein
   ids: MetaCyc RXN-20268
7. 3-amino-5-hydroxybenzoyl-[streptovaricin PKS] + (S)-methylmalonyl-CoA + malonyl-CoA + NADPH + H+ = tetraketide-[streptovaricin PKS] + coenzyme A + NADP+ + CO2
   enzyme:  (EC 2.3.1)
   note: natural substrates
   ids: MetaCyc RXN-20269
8. 7-(5-amino-3,6-dioxocyclohexa-1,4-dien-1-yl)-7-hydroxy-2,6-dimethyl-3,5-dioxoheptanoyl-[streptovaricin PKS] + (S)-methylmalonyl-CoA + malonyl-CoA + NADPH + H+ = undecaketide-[streptovaricin-PKS] + coenzyme A + NADP+ + CO2 + H2O
   enzyme: no enzyme assigned
   note: natural substrates
   ids: MetaCyc RXN-20272
9. 3-methylprostreptovaricin = protostreptovaricin I + H2O
   enzyme: no enzyme assigned
   note: natural substrates
   ids: MetaCyc RXN-20260
10. 7,8-didehydro-3-methylprostreptovaricin = streptovaricin C
   enzyme: no enzyme assigned
   note: natural substrates
   ids: MetaCyc RXN-20275
11. undecaketide-[streptovaricin-PKS] = prostreptovaricin + holo acp domain within a [polyketide synthase]
   enzyme:  (EC 2.3.1.M73)
   note: natural substrates, generic, polymer, protein
   ids: MetaCyc RXN-20258
Gene names in square brackets are Swiss-Prot proteins with that EC number.

Pathway: streptovaricin biosynthesis (MetaCyc pathway; reactions matched in BKMS-react)